Pathway: 7-cyano-7-deazaguanine biosynthesis
Organism: Caldicellulosiruptor bescii (strain ATCC BAA-1888 / DSM 6725 / KCTC 15123 / Z-1320) (Anaerocellum thermophilum)

Class: Purine metabolism

Member: 7-cyano-7-deazaguanine synthase, gene queC (Athe_0191), UniProt B9MMB0, EC 6.3.4.20
  7-carboxy-7-carbaguanine + NH4(+) + 2 ATP => 7-cyano-7-carbaguanine + 2 AMP + 2 diphosphate + 2 H(+) [RHEA:27982]
  7-carboxy-7-carbaguanine + ATP + H(+) => 7-carboxyadenylyl-7-carbaguanine + diphosphate [RHEA:85175]
  7-carboxyadenylyl-7-carbaguanine + NH4(+) => 7-amido-7-carbaguanine + AMP + 2 H(+) [RHEA:85179]
  7-amido-7-carbaguanine + ATP => 7-iminomethyladenylyl-7-carbaguanine + diphosphate [RHEA:85183]
  7-iminomethyladenylyl-7-carbaguanine => 7-cyano-7-carbaguanine + AMP + H(+) [RHEA:85187]
  Cofactors: Zn(2+)
  Function: Catalyzes the ATP-dependent conversion of 7-carboxy-7-deazaguanine (CDG) to 7-cyano-7-deazaguanine (preQ(0)).
  Evidence for the pathway: by sequence model
